Tricarboxylic acid cycle in Dichelobacter nodosus (strain VCS1703A)

Class: Carbohydrate metabolism

Sub-pathway: succinate from succinyl-CoA (ligase route)
Step 1 of 1: Succinate--CoA ligase [ADP-forming] subunit beta, gene sucC (DNO_1312), UniProt A5EX54, EC 6.2.1.5
  succinyl-CoA + ADP + phosphate => succinate + ATP + CoA [RHEA:17661]
  succinyl-CoA + GDP + phosphate => GTP + succinate + CoA [RHEA:22120]
  Cofactors: Mg(2+)
  Evidence for the pathway: by sequence model
